Relations of Homo sapiens OGDHL in KEGG, through Pathway Commons
Pathway Commons derived these pairs by rule from the database's reactions. Any PMIDs belong to those reactions, and may not test the pair.

OGDHL catalyses a step that follows the step catalysed by ACAA1; ACOT4; AWAT2; CHAT; CPT1A; CPT1B; CPT1C; CPT2; ELOVL6; GCAT; GNPAT; GNPNAT1; LPCAT3; LPGAT1; MBOAT1; MBOAT7; NIT2; SOAT1; TAFAZZIN.
OGDHL catalyses a step that precedes the step catalysed by AACS; AASDHPPT; ACAA1; AWAT2; BBOX1; CPT1A; CPT1B; CPT1C; CPT2; ELOVL6; GCAT; GCDH; L2HGDH; PLOD1; PLOD2; PLOD3; SOAT1; TMLHE.